Automatic matches of the figure's words to Homo sapiens gene names (unchecked): S100A8, S100A9, TLR4, SMAD2, SMAD3, CXCL1, SMAD4, CCL7, SLC39A10, LCN2, ZC3H12A, ENPP2, ARG1, IL10

Caption: S100A8/A9 provides a premetastatic environment. S100A8/A9 expresses on tumor cells and also inflammatory cells. S100A8/A9–RAGE interaction results in activation of Smad, NF-κB, ERK1/ERK2, and SAPK/JNK pathways and increasing the leukocyte recruitment angiogenesis, tumor migration, and wound healing and consequently providing premetastatic niches. MDSCs will promote immunosuppressive microenvironment by activation of NF-κB pathway and also cause chemotaxis by P38 activation.
Paper: Receptor for Advanced Glycation End Products Acts as a Fuel to Colorectal Cancer Development. Fatemeh Azizian-Farsani, et al. Front Oncol. 2020;10:552283. PMC7551201, F5
Pathway figure: S100A8/A9 provides a premetastatic environment
